Curated chemical-gene interactions, Comparative Toxicogenomics Database
Organism: Oryctolagus cuniculus

Interactions in context:
- the compound inhibits the reaction [Cholesterol, Dietary results in increased expression of PDGFRB protein] (PMID 27941169)

Effects on cell and tissue processes:
- the compound inhibits the reaction [[Cholesterol, Dietary affects cholesterol homeostasis] which results in decreased abundance of Cholesterol, HDL], in Serum (PMID 27941169)
- the compound inhibits the reaction [[Cholesterol, Dietary affects cholesterol homeostasis] which results in increased abundance of Cholesterol, LDL], in Serum (PMID 27941169)
- the compound inhibits the reaction [[Cholesterol, Dietary affects positive regulation of response to oxidative stress] which results in increased abundance of Malondialdehyde], in Serum (PMID 27941169)
- the compound inhibits the reaction [[Cholesterol, Dietary affects triglyceride homeostasis] which results in increased abundance of Triglycerides], in Serum (PMID 27941169)

Compound: nilotinib (MeSH C498826)
